Pathway: riboflavin biosynthesis
Organism: Shigella boydii serotype 18 (strain CDC 3083-94 / BS512)

Class: Cofactor biosynthesis

Sub-pathway: 2-hydroxy-3-oxobutyl phosphate from D-ribulose 5-phosphate
Step 1 of 1: 3,4-dihydroxy-2-butanone 4-phosphate synthase, gene ribB (SbBS512_E3476), UniProt B2U1F0, EC 4.1.99.12
  D-ribulose 5-phosphate = (2S)-2-hydroxy-3-oxobutyl phosphate + formate + H(+) [RHEA:18457]
  Cofactors: Mg(2+), Mn(2+)
  Function: Catalyzes the conversion of D-ribulose 5-phosphate to formate and 3,4-dihydroxy-2-butanone 4-phosphate.
  Evidence for the pathway: by sequence model

Sub-pathway: 5-amino-6-(D-ribitylamino)uracil from GTP
Step 1 of 4: GTP cyclohydrolase-2, gene ribA (SbBS512_E1505), UniProt B2U0G9, EC 3.5.4.25
  GTP + 4 H2O = 2,5-diamino-6-hydroxy-4-(5-phosphoribosylamino)-pyrimidine + formate + 2 phosphate + 3 H(+) [RHEA:23704]
  Cofactors: Zn(2+)
  Function: Catalyzes the conversion of GTP to 2,5-diamino-6-ribosylamino-4(3H)-pyrimidinone 5'-phosphate (DARP), formate and pyrophosphate.
  Evidence for the pathway: by sequence model

Sub-pathway: riboflavin from 2-hydroxy-3-oxobutyl phosphate and 5-amino-6-(D-ribitylamino)uracil
Step 1 of 2: 6,7-dimethyl-8-ribityllumazine synthase, gene ribH (SbBS512_E0336), UniProt B2U4L8, EC 2.5.1.78
  (2S)-2-hydroxy-3-oxobutyl phosphate + 5-amino-6-(D-ribitylamino)uracil = 6,7-dimethyl-8-(1-D-ribityl)lumazine + phosphate + 2 H2O + H(+) [RHEA:26152]
  Evidence for the pathway: by sequence model
